# Targets of ECM22

Organism: Saccharomyces cerevisiae S288C
Source: Saccharomyces Genome Database

Targets (6):
- HSP30 (YCR021C), Hsp30p: microarray RNA expression level
- ERG4 (YGL012W), delta(24(24(1)))-sterol reductase: microarray RNA expression level
- AIM17 (YHL021C), Aim17p: microarray RNA expression level
- OAR1 (YKL055C), 3-oxoacyl-: microarray RNA expression level
- PEP3 (YLR148W), tethering complex subunit PEP3: microarray RNA expression level
- SPP2 (YOR148C), spliceosome ATPase-activating subunit SPP2: microarray RNA expression level

Regulator gene: YLR228C, Ecm22p
